Caption: . G-protein αs-subunits (Gαs) signaling pathway. Red nodes are genes related to RAAS traits.
Paper: Genome-Wide Meta-Analyses of Plasma Renin Activity and Concentration Reveal Association with the Kininogen 1 and Prekallikrein Genes. Wolfgang Lieb, et al. Circ Cardiovasc Genet. ;8(1):131-140. PMC4354880, F4
Pathway figure: Genome-Wide Meta-Analyses of Plasma Renin Activity and Concentration Reveal Association with the Kininogen 1 and Prekallikrein Genes
